Automatic matches of the figure's words to Homo sapiens gene names (unchecked): CORD1, ADCYAP1R1, GAST, GALNS, PAGR1, RAPGEF3, RAPGEF4, LRPAP1, SEMA6A, PLCL1, PLCE1, ATP2A1, ATP2A2, ATP2A3, ITPR1, PRRT2, PRKCA, PRKCB, PRKCD, PRKCE, PRKCG, PRKCH, PRKCI, PRKCQ, PRKCZ, PRKD3, CAMP

Caption: (Left) The adrenal gland is innervated by sympathetic splanchnic nerves. These nerves form en passant synapses with chromaffin cells in the adrenal medulla. (Right) PACAP is released as a result of synaptic vesicle fusion. Subsequent activation of PAC1 receptors stimulates adenylyl cyclase, generates cAMP, and activates PLCε via Epac and Rap. PLCε is a key signaling node in this pathway. PLCε hydrolyzes PIP2 to produce IP3 and DAG. DAG, in turn, activates PKC. PKC may enhance Ca2+ entry through L-type Ca2+ channels and may also sensitize vesicles to Ca2+. Ca2+, entering through voltage-gated channels (VGCCs), gates liganded-IP3R1s and enables Ca2+ release from the ER (Ca2+-induced Ca2+ release, CICR). These pathways promote a persistent elevation in intracellular Ca2+ that underlies the strong secretory response stimulated by PACAP. ER Ca2+ is refilled by Ca2+-release activated channels (CRAC) formed by stromal interaction molecule (STIM) and Orai proteins. Once Ca2+ enters the cell, it is pumped into the ER by sarcoendoplasmic reticulum Ca2+ ATPases (SERCA)
Paper: Cellular mechanisms underlying pituitary adenylate cyclase activating polypeptide-stimulated secretion in the adrenal medulla. Nicole A. Bell, et al. Biochem Soc Trans. 2024 Dec 19;52(6). PMC11668280, F1
Pathway figure: Signaling pathway for PACAP-stimulated exocytosis in chromaffin cells
